Glycan: (GlcNAc)5 (Man)6 (Asn)1
KEGG glycan G11958

Properties:
  Mass: 1988.8 (Asn)
  Composition: (GlcNAc)5 (Man)6 (Asn)1

Cross-references:
  CCSD
  GlyTouCan: G31220IW
  JCGGDB: JCGG-STR025304
